a (3R)-3-hydroxytetradecanoyl-[acp domain within a fatty acid synthase] (cpd48916) in ModelSEED biochemistry

formula C28H52N3O10PR2S, charge 0; SMILES *[NH2+][C@@H](COP(=O)([O-])OCC(C)(C)[C@@H](O)C(=O)NCCC(=O)NCCSC(=O)C[C@H](O)CCCCCCCCCCC)C(*)=O

MetaCyc R-3-hydroxymyristoyl-TYPE-I-FAS-ACPs

Consumed in:
- NADP + a (3R)-3-hydroxytetradecanoyl-[acp domain within a fatty acid synthase] <=> NADPH + H+ + a 3-oxotetradecanoyl-[acp domain within a fatty acid synthase] (rxn57957)
- a (3R)-3-hydroxytetradecanoyl-[acp domain within a fatty acid synthase] <=> H2O + a (2E)-tetradec-2-enoyl-[acp domain within a fatty acid synthase] (rxn58240)